alismol
Mus musculus, Comparative Toxicogenomics Database, MeSH C053720

Interactions in context:
- alismol inhibits the reaction [[Lipopolysaccharides co-treated with IFNG protein] results in increased expression of NOS2 mRNA] (PMID 10549876)

Effects on cell and tissue processes:
- alismol results in increased negative regulation of nitric oxide biosynthetic process, in RAW 264.7 Cells (PMID 10549876)
- alismol inhibits the reaction [[Lipopolysaccharides co-treated with IFNG protein] results in increased positive regulation of nitric oxide biosynthetic process], in RAW 264.7 Cells (PMID 10549876)
